Proposed action mechanisms of glutamine in intestinal cells
The Roles of Glutamine in the Intestine and Its Implication in Intestinal Diseases. Min-Hyun Kim, et al. Int J Mol Sci. 2017 May;18(5):1051. PMC5454963, Figure 1

Proposed action mechanisms of glutamine in intestinal cells. Glutamine maintains intestinal tissue integrity via promoting enterocyte proliferation, activation of mitogen-activated protein kinases (MAPKs) (ERK1/2, JNK1/2), optimizing the actions of growth factors (epidermal growth factor (EGF), insulin-like growth factor (IGF)-I, transforming growth factor (TGF)-α), and inducing expression of tight-junction proteins (claudin-1, claudin-4, occludin, zonula occludens (ZO)-1, ZO-2, and ZO-3). Pro-inflammatory signaling pathways such as the nuclear factor-κB (NF-κB) and signal transducers and activators of transcription (STAT) pathways are inhibited by glutamine. Glutamine suppresses extensive apoptosis by participating in the synthesis of glutathione (GSH) and by regulating heat shock factor (HSF)-1-mediated expression of heat shock proteins (HSPs). Glutamine ameliorates endoplasmic reticulum (ER) stress and promotes autophagy by inhibiting the mechanistic target of rapamycin (mTOR) pathway, thus protecting intestinal cells from stressful conditions. T bars mean inhibition while arrows represent stimulation.

Possible Homo sapiens genes, matched automatically to the figure's text: MTOR, STAT1, STAT3, STAT4
